SFMBT1 (Scm-like with four mbt domains 1)
Signalling relations curated in SPIKE. Organism: Homo sapiens.

Interacts with: PHC1 (IP) [PMID 16189514]; PHC2 (IP) [PMID 16189514, 16713569]; ACP1 (IP) [PMID 16189514]; H3-4 (IP) [PMID 17599839]